7-dimethylamino-4-methylcoumarin
Gallus gallus, Comparative Toxicogenomics Database, MeSH C092582

Interactions in context:
- 7-dimethylamino-4-methylcoumarin inhibits the reaction [[6-fluorotestosterone co-treated with Norgestrel] binds to and results in increased activity of AR protein] (PMID 33049310)
- 7-dimethylamino-4-methylcoumarin binds to and results in increased activity of ESR1 protein (PMID 33049310)
